Organism: Homo sapiens

Regulation collected from pathway and interaction resources:
NCF1 (Neutrophil cytosol factor 1) activates [this gene product] [HINT, HPRD, IntAct, Lit-BM-17, SIGNOR, SPIKE, Wang; PMID 12056906, 16326715, 17803994, 7938008, 11893732, 9121467, 12672956]
RAC1 (Ras-related C3 botulinum toxin substrate 1) activates [this gene product] [HPRD, KEGG, SPIKE, Wang; PMID 10486263, 16189514]
RFK (Riboflavin kinase) acts on [this gene product] [ACSN, NetPath; PMID 12440767, 19641494]
PRKCA (Protein kinase C alpha type) activates [this gene product] [HPRD, PhosphoSite, SIGNOR, iPTMnet; PMID 19948736]
PRKCD (Protein kinase C delta type) activates [this gene product] [HPRD, PhosphoSite, SIGNOR, iPTMnet; PMID 19948736]
Signalling regulators without a cited paper, each activates [this gene product]: VCAM1 [Wang]
Small molecules without a cited paper, each acts on [this gene product]: 31703, 42890, 5755, 5865, 5978 [CancerDrugsDB]
Phosphorylation at Thr147 by PRKCD [HPRD, PhosphoSite, SIGNOR; PMID 19948736]; PRKCA [HPRD, PhosphoSite, SIGNOR; PMID 19948736]
Binding partners, no direction known: CYBB [BioGRID, HINT, HPRD, KEGG, SPIKE, Wang; PMID 36122532, 11893732, 33961781, 36241643, 36413210, 38355798, 7938008, 16189514]; NCF2 [BioGRID, HPRD, SPIKE, Wang; PMID 11917128, 11248021, 11893732, 16189514]; NCF4 [HPRD, SPIKE, Wang; PMID 11893732, 17803994]; NOX1 [HPRD, Wang; PMID 15322091]; NOXO1 [HINT, IntAct; PMID 16460309, 17126813, 35031518]

Intercellular roles and location: intracellular, peripheral, plasma membrane, transmembrane
NetPath pathways: Advanced glycation end-products (AGE/RAGE); Tumor necrosis factor (TNF) alpha

Target: CYBA
Identifier: P13498
Protein name: Cytochrome b-245 light chain